Organism: Homo sapiens
Source: DisGeNet, disease

Members (3):
GNAS, PMS2, SPRED1

Category: Cafe-au-Lait Spots